Targeting of the complement cascade in antineutrophil cytoplasmic antibody (ANCA)–associated vasculitis
Treatment of Aggressive Antineutrophil Cytoplasmic Antibody–Associated Vasculitis With Eculizumab. Noah Huizenga, et al. Kidney Int Rep. 2020 Apr;5(4):542-545. PMC7136349, F2

Targeting of the complement cascade in antineutrophil cytoplasmic antibody (ANCA)–associated vasculitis. ANCA activation of primed neutrophils stimulates degranulation and release of reactive oxygen species (ROS), leading to tissue damage. In addition, ANCA activation leads to the production of factor B and properdin, which serve to activate the alternative complement pathway. Complement component 5a (C5a) enhances the inflammatory response by recruiting and priming additional neutrophils for ANCA activation. Disease activity can be controlled by targeting C5 (eculizumab), C5a (IFX-1), or the C5a receptor (C5aR; avacopan). Notably, targeting of C5 also prevents activation of the membrane attack complex (MAC). NETosis, cell death through release of neutrophil extracellular traps.

Possible Homo sapiens genes, matched automatically to the figure's text: C5, C7, C6, C9
Possible Mus musculus genes, matched automatically to the figure's text: C7, C6, C9, ac
